# KIT
Type: protein
Organism: Homo sapiens
Identifier: P10721
Protein name: Mast/stem cell growth factor receptor Kit

Targets:
1. KIT up-regulates the activity of ERK1/2 (protein family) (indirect). PMID 15526160
2. KIT up-regulates the activity of PI3K (complex). PMID 7509796
3. KIT up-regulates the activity of GRB2 by binding; regulator modified by phosphorylation:Tyr703. PMID 10377264
4. KIT up-regulates the activity of GRB7 by binding; regulator modified by phosphorylation:Tyr936. PMID 10377264
5. KIT up-regulates the activity of JAK2 by binding. PMID 15526160
6. KIT up-regulates the activity of PI3K (complex) by binding. PMID 18179858
7. KIT up-regulates the activity of PIK3R1 by binding. PMID 7509796
8. KIT up-regulates the activity of CBL by phosphorylation. PMID 15315962
9. KIT up-regulates the activity of CTNNB1 by phosphorylation. PMID 17949810
10. KIT up-regulates KIT by phosphorylation at Tyr703, Tyr936. PMID 10377264
11. KIT up-regulates the activity of KIT by phosphorylation at Tyr570, Tyr823, Tyr568. PMID 12824176
12. KIT up-regulates the activity of PHB by phosphorylation at Tyr259. PMID 32169072
13. KIT up-regulates the activity of PI3K (complex) by phosphorylation. PMID 15526160
14. KIT up-regulates the activity of PTPN11 by phosphorylation. PMID 22806893
15. KIT up-regulates SRC_kinase_family (protein family) by phosphorylation. PMID 15526160
16. KIT up-regulates the activity of STAP1 by phosphorylation. PMID 10679268
17. KIT up-regulates the activity of STAT1 by phosphorylation at Tyr701. PMID 21135090
18. KIT down-regulates the activity of SLA by phosphorylation at Tyr258, Tyr120, Tyr273. PMID 24284075